Pathway figure: Network analysis of apoptotic genes modulated in response to V3000 and V3034 infections in spleen at 24 h pi
Paper: Differential host gene responses from infection with neurovirulent and partially-neurovirulent strains of Venezuelan equine encephalitis virus. Paridhi Gupta, et al. BMC Infect Dis. 2017;17:309. PMC5405508, F6
Candidate Homo sapiens genes, from OCR of the figure and alias matching: REV3L, LIMS1, ST8SIA4, DAXX, SATB1, OAS1, RB1CC1, ZMYM2, PPP2R2A, S100A10, HSPA2, SCD, GNG2, SKI, CD2, TRIM24, PTTG1, CCL21, LCN2, DCT, CCNI, ARRB1, BRAF, MAFB, ILF3, S100A4, IFI16

Caption: Network analysis of apoptotic genes modulated in response to V3000 and V3034 infections in spleen at 24 h pi. In silico network analysis of significantly modulated genes in the spleen was performed for the apoptotic pathway using the Ingenuity Pathway analysis software. Analysis showed modulation of the apoptotic pathway in V3000 infection (a) mediated by upregulation of inducers and downregulation of repressors of apoptotic pathway. In the case of V3034 infection (b), such involvement of the apoptotic pathway was not observed. Legends: : leads to activation, : effect not predicted, : upregulated, : downregulated, : not expressed; intensity of the color is directly proportional to the level of modulation
